Curated chemical-gene interactions, Comparative Toxicogenomics Database (part 9 of 37)
Organism: Homo sapiens

- [NOG protein co-treated with the compound co-treated with dorsomorphin co-treated with 4-(5-benzo(1,3)dioxol-5-yl-4-pyridin-2-yl-1H-imidazol-2-yl)benzamide] results in decreased expression of ANKRA2 mRNA (PMID 27188386)
- [NOG protein co-treated with the compound co-treated with dorsomorphin co-treated with 4-(5-benzo(1,3)dioxol-5-yl-4-pyridin-2-yl-1H-imidazol-2-yl)benzamide] results in increased expression of ANKRD1 mRNA (PMID 27188386)
- [NOG protein co-treated with the compound co-treated with dorsomorphin co-treated with 4-(5-benzo(1,3)dioxol-5-yl-4-pyridin-2-yl-1H-imidazol-2-yl)benzamide] results in increased expression of ANKRD18A mRNA (PMID 27188386)
- [NOG protein co-treated with the compound co-treated with dorsomorphin co-treated with 4-(5-benzo(1,3)dioxol-5-yl-4-pyridin-2-yl-1H-imidazol-2-yl)benzamide] results in increased expression of ANKRD22 mRNA (PMID 27188386)
- [Hydralazine co-treated with the compound] results in increased expression of ANKRD44 mRNA (PMID 17183730)
- [NOG protein co-treated with the compound co-treated with dorsomorphin co-treated with 4-(5-benzo(1,3)dioxol-5-yl-4-pyridin-2-yl-1H-imidazol-2-yl)benzamide] results in increased expression of ANKRD44 mRNA (PMID 27188386)
- [NOG protein co-treated with the compound co-treated with dorsomorphin co-treated with 4-(5-benzo(1,3)dioxol-5-yl-4-pyridin-2-yl-1H-imidazol-2-yl)benzamide] results in decreased expression of ANKRD50 mRNA (PMID 27188386)
- [NOG protein co-treated with the compound co-treated with dorsomorphin co-treated with 4-(5-benzo(1,3)dioxol-5-yl-4-pyridin-2-yl-1H-imidazol-2-yl)benzamide] results in decreased expression of ANKRD6 mRNA (PMID 27188386)
- [NOG protein co-treated with the compound co-treated with dorsomorphin co-treated with 4-(5-benzo(1,3)dioxol-5-yl-4-pyridin-2-yl-1H-imidazol-2-yl)benzamide] results in increased expression of ANO3 mRNA (PMID 27188386)
- [NOG protein co-treated with the compound co-treated with dorsomorphin co-treated with 4-(5-benzo(1,3)dioxol-5-yl-4-pyridin-2-yl-1H-imidazol-2-yl)benzamide] results in increased expression of ANO4 mRNA (PMID 27188386)
- [NOG protein co-treated with the compound co-treated with dorsomorphin co-treated with 4-(5-benzo(1,3)dioxol-5-yl-4-pyridin-2-yl-1H-imidazol-2-yl)benzamide] results in decreased expression of ANOS1 mRNA (PMID 27188386)
- [NOG protein co-treated with the compound co-treated with dorsomorphin co-treated with 4-(5-benzo(1,3)dioxol-5-yl-4-pyridin-2-yl-1H-imidazol-2-yl)benzamide] results in increased expression of ANXA11 mRNA (PMID 27188386)
- [Hydralazine co-treated with the compound] results in increased expression of ANXA2 mRNA (PMID 17183730)
- [NOG protein co-treated with the compound co-treated with dorsomorphin co-treated with 4-(5-benzo(1,3)dioxol-5-yl-4-pyridin-2-yl-1H-imidazol-2-yl)benzamide] results in increased expression of ANXA2 mRNA (PMID 27188386)
- [NOG protein co-treated with the compound co-treated with dorsomorphin co-treated with 4-(5-benzo(1,3)dioxol-5-yl-4-pyridin-2-yl-1H-imidazol-2-yl)benzamide] results in increased expression of ANXA2P2 mRNA (PMID 27188386)
- [NOG protein co-treated with the compound co-treated with dorsomorphin co-treated with 4-(5-benzo(1,3)dioxol-5-yl-4-pyridin-2-yl-1H-imidazol-2-yl)benzamide] results in increased expression of ANXA2P3 mRNA (PMID 27188386)
- [NOG protein co-treated with the compound co-treated with dorsomorphin co-treated with 4-(5-benzo(1,3)dioxol-5-yl-4-pyridin-2-yl-1H-imidazol-2-yl)benzamide] results in increased expression of ANXA3 mRNA (PMID 27188386)
- [NOG protein co-treated with the compound co-treated with dorsomorphin co-treated with 4-(5-benzo(1,3)dioxol-5-yl-4-pyridin-2-yl-1H-imidazol-2-yl)benzamide] results in increased expression of ANXA4 mRNA (PMID 27188386)
- [NOG protein co-treated with the compound co-treated with dorsomorphin co-treated with 4-(5-benzo(1,3)dioxol-5-yl-4-pyridin-2-yl-1H-imidazol-2-yl)benzamide] results in increased expression of ANXA5 mRNA (PMID 27188386)
- [NOG protein co-treated with the compound co-treated with dorsomorphin co-treated with 4-(5-benzo(1,3)dioxol-5-yl-4-pyridin-2-yl-1H-imidazol-2-yl)benzamide] results in increased expression of ANXA6 mRNA (PMID 27188386)
- [NOG protein co-treated with the compound co-treated with dorsomorphin co-treated with 4-(5-benzo(1,3)dioxol-5-yl-4-pyridin-2-yl-1H-imidazol-2-yl)benzamide] results in increased expression of ANXA9 mRNA (PMID 27188386)
- [Hydralazine co-treated with the compound] results in decreased expression of AOAH mRNA (PMID 17183730)
- [NOG protein co-treated with the compound co-treated with dorsomorphin co-treated with 4-(5-benzo(1,3)dioxol-5-yl-4-pyridin-2-yl-1H-imidazol-2-yl)benzamide] results in decreased expression of AOAH mRNA (PMID 27188386)
- [Hydralazine co-treated with the compound] results in increased expression of AOC1 mRNA (PMID 17183730)
- [NOG protein co-treated with the compound co-treated with dorsomorphin co-treated with 4-(5-benzo(1,3)dioxol-5-yl-4-pyridin-2-yl-1H-imidazol-2-yl)benzamide] results in increased expression of AOPEP mRNA (PMID 27188386)
- [NOG protein co-treated with the compound co-treated with dorsomorphin co-treated with 4-(5-benzo(1,3)dioxol-5-yl-4-pyridin-2-yl-1H-imidazol-2-yl)benzamide] results in increased expression of AP1M2 mRNA (PMID 27188386)
- [NOG protein co-treated with the compound co-treated with dorsomorphin co-treated with 4-(5-benzo(1,3)dioxol-5-yl-4-pyridin-2-yl-1H-imidazol-2-yl)benzamide] results in decreased expression of AP1S2 mRNA (PMID 27188386)
- [NOG protein co-treated with the compound co-treated with dorsomorphin co-treated with 4-(5-benzo(1,3)dioxol-5-yl-4-pyridin-2-yl-1H-imidazol-2-yl)benzamide] results in increased expression of AP1S3 mRNA (PMID 27188386)
- [NOG protein co-treated with the compound co-treated with dorsomorphin co-treated with 4-(5-benzo(1,3)dioxol-5-yl-4-pyridin-2-yl-1H-imidazol-2-yl)benzamide] results in increased expression of AP3M2 mRNA (PMID 27188386)
- [NOG protein co-treated with the compound co-treated with dorsomorphin co-treated with 4-(5-benzo(1,3)dioxol-5-yl-4-pyridin-2-yl-1H-imidazol-2-yl)benzamide] results in decreased expression of AP3S2 mRNA (PMID 27188386)
- [NOG protein co-treated with the compound co-treated with dorsomorphin co-treated with 4-(5-benzo(1,3)dioxol-5-yl-4-pyridin-2-yl-1H-imidazol-2-yl)benzamide] results in decreased expression of AP5M1 mRNA (PMID 27188386)
- [NOG protein co-treated with the compound co-treated with dorsomorphin co-treated with 4-(5-benzo(1,3)dioxol-5-yl-4-pyridin-2-yl-1H-imidazol-2-yl)benzamide] results in decreased expression of APBA2 mRNA (PMID 27188386)
- [NOG protein co-treated with the compound co-treated with dorsomorphin co-treated with 4-(5-benzo(1,3)dioxol-5-yl-4-pyridin-2-yl-1H-imidazol-2-yl)benzamide] results in increased expression of APBB1IP mRNA (PMID 27188386)
- [NOG protein co-treated with the compound co-treated with dorsomorphin co-treated with 4-(5-benzo(1,3)dioxol-5-yl-4-pyridin-2-yl-1H-imidazol-2-yl)benzamide] results in increased expression of APBB2 mRNA (PMID 27188386)
- [NOG protein co-treated with the compound co-treated with dorsomorphin co-treated with 4-(5-benzo(1,3)dioxol-5-yl-4-pyridin-2-yl-1H-imidazol-2-yl)benzamide] results in increased expression of APCDD1 mRNA (PMID 27188386)
- [Hydralazine co-treated with the compound] results in increased expression of APCDD1L mRNA (PMID 17183730)
- [NOG protein co-treated with the compound co-treated with dorsomorphin co-treated with 4-(5-benzo(1,3)dioxol-5-yl-4-pyridin-2-yl-1H-imidazol-2-yl)benzamide] results in increased expression of APH1B mRNA (PMID 27188386)
- [NOG protein co-treated with the compound co-treated with dorsomorphin co-treated with 4-(5-benzo(1,3)dioxol-5-yl-4-pyridin-2-yl-1H-imidazol-2-yl)benzamide] results in increased expression of API5 mRNA (PMID 27188386)
- [NOG protein co-treated with the compound co-treated with dorsomorphin co-treated with 4-(5-benzo(1,3)dioxol-5-yl-4-pyridin-2-yl-1H-imidazol-2-yl)benzamide] results in increased expression of APOBEC3B mRNA (PMID 27188386)
- [NOG protein co-treated with the compound co-treated with dorsomorphin co-treated with 4-(5-benzo(1,3)dioxol-5-yl-4-pyridin-2-yl-1H-imidazol-2-yl)benzamide] results in decreased expression of APOM mRNA (PMID 27188386)
- [Hydralazine co-treated with the compound] results in increased expression of AQP10 mRNA (PMID 17183730)
- [NOG protein co-treated with the compound co-treated with dorsomorphin co-treated with 4-(5-benzo(1,3)dioxol-5-yl-4-pyridin-2-yl-1H-imidazol-2-yl)benzamide] results in decreased expression of AR mRNA (PMID 27188386)
- [NOG protein co-treated with the compound co-treated with dorsomorphin co-treated with 4-(5-benzo(1,3)dioxol-5-yl-4-pyridin-2-yl-1H-imidazol-2-yl)benzamide] affects the expression of ARAP2 mRNA (PMID 27188386)
- [NOG protein co-treated with the compound co-treated with dorsomorphin co-treated with 4-(5-benzo(1,3)dioxol-5-yl-4-pyridin-2-yl-1H-imidazol-2-yl)benzamide] results in decreased expression of ARAP3 mRNA (PMID 27188386)
- [Hydralazine co-treated with the compound] results in increased expression of ARCN1 mRNA (PMID 17183730)
- the compound promotes the reaction [Estradiol results in increased expression of AREG mRNA] (PMID 19772891)
- [Hydralazine co-treated with the compound] results in increased expression of ARF1 mRNA (PMID 17183730)
- [NOG protein co-treated with the compound co-treated with dorsomorphin co-treated with 4-(5-benzo(1,3)dioxol-5-yl-4-pyridin-2-yl-1H-imidazol-2-yl)benzamide] results in decreased expression of ARGLU1 mRNA (PMID 27188386)
- [NOG protein co-treated with the compound co-treated with dorsomorphin co-treated with 4-(5-benzo(1,3)dioxol-5-yl-4-pyridin-2-yl-1H-imidazol-2-yl)benzamide] results in decreased expression of ARHGAP15 mRNA (PMID 27188386)
- [NOG protein co-treated with the compound co-treated with dorsomorphin co-treated with 4-(5-benzo(1,3)dioxol-5-yl-4-pyridin-2-yl-1H-imidazol-2-yl)benzamide] results in increased expression of ARHGAP18 mRNA (PMID 27188386)
- [Hydralazine co-treated with the compound] results in increased expression of ARHGAP23 mRNA (PMID 17183730)
- [NOG protein co-treated with the compound co-treated with dorsomorphin co-treated with 4-(5-benzo(1,3)dioxol-5-yl-4-pyridin-2-yl-1H-imidazol-2-yl)benzamide] results in decreased expression of ARHGAP24 mRNA (PMID 27188386)
- [NOG protein co-treated with the compound co-treated with dorsomorphin co-treated with 4-(5-benzo(1,3)dioxol-5-yl-4-pyridin-2-yl-1H-imidazol-2-yl)benzamide] results in increased expression of ARHGAP28 mRNA (PMID 27188386)
- [NOG protein co-treated with the compound co-treated with dorsomorphin co-treated with 4-(5-benzo(1,3)dioxol-5-yl-4-pyridin-2-yl-1H-imidazol-2-yl)benzamide] results in increased expression of ARHGAP29 mRNA (PMID 27188386)
- [Hydralazine co-treated with the compound] results in increased expression of ARHGAP40 mRNA (PMID 17183730)
- [Hydralazine co-treated with the compound] results in increased expression of ARHGAP5 mRNA (PMID 17183730)
- [NOG protein co-treated with the compound co-treated with dorsomorphin co-treated with 4-(5-benzo(1,3)dioxol-5-yl-4-pyridin-2-yl-1H-imidazol-2-yl)benzamide] results in decreased expression of ARHGAP5 mRNA (PMID 27188386)
- [NOG protein co-treated with the compound co-treated with dorsomorphin co-treated with 4-(5-benzo(1,3)dioxol-5-yl-4-pyridin-2-yl-1H-imidazol-2-yl)benzamide] results in increased expression of ARHGAP6 mRNA (PMID 27188386)
- [NOG protein co-treated with the compound co-treated with dorsomorphin co-treated with 4-(5-benzo(1,3)dioxol-5-yl-4-pyridin-2-yl-1H-imidazol-2-yl)benzamide] results in increased expression of ARHGDIB mRNA (PMID 27188386)
- [Hydralazine co-treated with the compound] results in increased expression of ARHGEF12 mRNA (PMID 17183730)
- [NOG protein co-treated with the compound co-treated with dorsomorphin co-treated with 4-(5-benzo(1,3)dioxol-5-yl-4-pyridin-2-yl-1H-imidazol-2-yl)benzamide] results in decreased expression of ARHGEF2 mRNA (PMID 27188386)
- [NOG protein co-treated with the compound co-treated with dorsomorphin co-treated with 4-(5-benzo(1,3)dioxol-5-yl-4-pyridin-2-yl-1H-imidazol-2-yl)benzamide] results in increased expression of ARHGEF3 mRNA (PMID 27188386)
- [NOG protein co-treated with the compound co-treated with dorsomorphin co-treated with 4-(5-benzo(1,3)dioxol-5-yl-4-pyridin-2-yl-1H-imidazol-2-yl)benzamide] results in decreased expression of ARHGEF4 mRNA (PMID 27188386)
- [NOG protein co-treated with the compound co-treated with dorsomorphin co-treated with 4-(5-benzo(1,3)dioxol-5-yl-4-pyridin-2-yl-1H-imidazol-2-yl)benzamide] results in decreased expression of ARHGEF40 mRNA (PMID 27188386)
- [NOG protein co-treated with the compound co-treated with dorsomorphin co-treated with 4-(5-benzo(1,3)dioxol-5-yl-4-pyridin-2-yl-1H-imidazol-2-yl)benzamide] results in decreased expression of ARID2 mRNA (PMID 27188386)
- [NOG protein co-treated with the compound co-treated with dorsomorphin co-treated with 4-(5-benzo(1,3)dioxol-5-yl-4-pyridin-2-yl-1H-imidazol-2-yl)benzamide] results in increased expression of ARID5B mRNA (PMID 27188386)
- [Hydralazine co-treated with the compound] results in increased expression of ARIH2 mRNA (PMID 17183730)
- [NOG protein co-treated with the compound co-treated with dorsomorphin co-treated with 4-(5-benzo(1,3)dioxol-5-yl-4-pyridin-2-yl-1H-imidazol-2-yl)benzamide] results in increased expression of ARK2N mRNA (PMID 27188386)
- [Hydralazine co-treated with the compound] results in increased expression of ARL2 mRNA (PMID 17183730)
- [NOG protein co-treated with the compound co-treated with dorsomorphin co-treated with 4-(5-benzo(1,3)dioxol-5-yl-4-pyridin-2-yl-1H-imidazol-2-yl)benzamide] results in decreased expression of ARL5A mRNA (PMID 27188386)
- [Hydralazine co-treated with the compound] results in increased expression of ARL6IP5 mRNA (PMID 17183730)
- [NOG protein co-treated with the compound co-treated with dorsomorphin co-treated with 4-(5-benzo(1,3)dioxol-5-yl-4-pyridin-2-yl-1H-imidazol-2-yl)benzamide] results in increased expression of ARL8B mRNA (PMID 27188386)
- [NOG protein co-treated with the compound co-treated with dorsomorphin co-treated with 4-(5-benzo(1,3)dioxol-5-yl-4-pyridin-2-yl-1H-imidazol-2-yl)benzamide] results in decreased expression of ARMC8 mRNA (PMID 27188386)
- [NOG protein co-treated with the compound co-treated with dorsomorphin co-treated with 4-(5-benzo(1,3)dioxol-5-yl-4-pyridin-2-yl-1H-imidazol-2-yl)benzamide] results in decreased expression of ARMCX4 mRNA (PMID 27188386)
- [NOG protein co-treated with the compound co-treated with dorsomorphin co-treated with 4-(5-benzo(1,3)dioxol-5-yl-4-pyridin-2-yl-1H-imidazol-2-yl)benzamide] results in decreased expression of ARNT2 mRNA (PMID 27188386)
- [NOG protein co-treated with the compound co-treated with dorsomorphin co-treated with 4-(5-benzo(1,3)dioxol-5-yl-4-pyridin-2-yl-1H-imidazol-2-yl)benzamide] results in increased expression of ARPC1B mRNA (PMID 27188386)
- [NOG protein co-treated with the compound co-treated with dorsomorphin co-treated with 4-(5-benzo(1,3)dioxol-5-yl-4-pyridin-2-yl-1H-imidazol-2-yl)benzamide] results in increased expression of ARRB1 mRNA (PMID 27188386)
- [NOG protein co-treated with the compound co-treated with dorsomorphin co-treated with 4-(5-benzo(1,3)dioxol-5-yl-4-pyridin-2-yl-1H-imidazol-2-yl)benzamide] results in decreased expression of ARSG mRNA (PMID 27188386)
- [Hydralazine co-treated with the compound] results in increased expression of ART4 mRNA (PMID 17183730)
- [NOG protein co-treated with the compound co-treated with dorsomorphin co-treated with 4-(5-benzo(1,3)dioxol-5-yl-4-pyridin-2-yl-1H-imidazol-2-yl)benzamide] results in decreased expression of ARX mRNA (PMID 27188386)
- [NOG protein co-treated with the compound co-treated with dorsomorphin co-treated with 4-(5-benzo(1,3)dioxol-5-yl-4-pyridin-2-yl-1H-imidazol-2-yl)benzamide] results in decreased expression of AS3MT mRNA (PMID 27188386)
- [NOG protein co-treated with the compound co-treated with dorsomorphin co-treated with 4-(5-benzo(1,3)dioxol-5-yl-4-pyridin-2-yl-1H-imidazol-2-yl)benzamide] results in decreased expression of ASAH2B mRNA (PMID 27188386)
- [NOG protein co-treated with the compound co-treated with dorsomorphin co-treated with 4-(5-benzo(1,3)dioxol-5-yl-4-pyridin-2-yl-1H-imidazol-2-yl)benzamide] results in increased expression of ASAP1-IT2 mRNA (PMID 27188386)
- [NOG protein co-treated with the compound co-treated with dorsomorphin co-treated with 4-(5-benzo(1,3)dioxol-5-yl-4-pyridin-2-yl-1H-imidazol-2-yl)benzamide] results in increased expression of ASAP3 mRNA (PMID 27188386)
- [NOG protein co-treated with the compound co-treated with dorsomorphin co-treated with 4-(5-benzo(1,3)dioxol-5-yl-4-pyridin-2-yl-1H-imidazol-2-yl)benzamide] results in decreased expression of ASB1 mRNA (PMID 27188386)
- [Hydralazine co-treated with the compound] results in increased expression of ASB7 mRNA (PMID 17183730)
- [NOG protein co-treated with the compound co-treated with dorsomorphin co-treated with 4-(5-benzo(1,3)dioxol-5-yl-4-pyridin-2-yl-1H-imidazol-2-yl)benzamide] results in increased expression of ASB8 mRNA (PMID 27188386)
- [NOG protein co-treated with the compound co-treated with dorsomorphin co-treated with 4-(5-benzo(1,3)dioxol-5-yl-4-pyridin-2-yl-1H-imidazol-2-yl)benzamide] results in increased expression of ASB9 mRNA (PMID 27188386)
- [NOG protein co-treated with the compound co-treated with dorsomorphin co-treated with 4-(5-benzo(1,3)dioxol-5-yl-4-pyridin-2-yl-1H-imidazol-2-yl)benzamide] results in increased expression of ASCL1 mRNA (PMID 27188386)
- [NOG protein co-treated with the compound co-treated with dorsomorphin co-treated with 4-(5-benzo(1,3)dioxol-5-yl-4-pyridin-2-yl-1H-imidazol-2-yl)benzamide] results in decreased expression of ASH1L-AS1 mRNA (PMID 27188386)
- [Hydralazine co-treated with the compound] results in increased expression of ASIC4 mRNA (PMID 17183730)
- [NOG protein co-treated with the compound co-treated with dorsomorphin co-treated with 4-(5-benzo(1,3)dioxol-5-yl-4-pyridin-2-yl-1H-imidazol-2-yl)benzamide] results in increased expression of ASL mRNA (PMID 27188386)
- [Hydralazine co-treated with the compound] results in increased expression of ASPH mRNA (PMID 17183730)
- [NOG protein co-treated with the compound co-treated with dorsomorphin co-treated with 4-(5-benzo(1,3)dioxol-5-yl-4-pyridin-2-yl-1H-imidazol-2-yl)benzamide] results in increased expression of ASPHD1 mRNA (PMID 27188386)
- [NOG protein co-treated with the compound co-treated with dorsomorphin co-treated with 4-(5-benzo(1,3)dioxol-5-yl-4-pyridin-2-yl-1H-imidazol-2-yl)benzamide] results in decreased expression of ASTN1 mRNA (PMID 27188386)
- [NOG protein co-treated with the compound co-treated with dorsomorphin co-treated with 4-(5-benzo(1,3)dioxol-5-yl-4-pyridin-2-yl-1H-imidazol-2-yl)benzamide] results in increased expression of ASTN2 mRNA (PMID 27188386)
- [NOG protein co-treated with the compound co-treated with dorsomorphin co-treated with 4-(5-benzo(1,3)dioxol-5-yl-4-pyridin-2-yl-1H-imidazol-2-yl)benzamide] results in increased expression of ASXL2 mRNA (PMID 27188386)
- [NOG protein co-treated with the compound co-treated with dorsomorphin co-treated with 4-(5-benzo(1,3)dioxol-5-yl-4-pyridin-2-yl-1H-imidazol-2-yl)benzamide] results in increased expression of ASXL3 mRNA (PMID 27188386)
- [NOG protein co-treated with the compound co-treated with dorsomorphin co-treated with 4-(5-benzo(1,3)dioxol-5-yl-4-pyridin-2-yl-1H-imidazol-2-yl)benzamide] results in decreased expression of ATAD5 mRNA (PMID 27188386)
- [NOG protein co-treated with the compound co-treated with dorsomorphin co-treated with 4-(5-benzo(1,3)dioxol-5-yl-4-pyridin-2-yl-1H-imidazol-2-yl)benzamide] results in decreased expression of ATAT1 mRNA (PMID 27188386)
- CEBPA protein affects the reaction [the compound results in increased expression of ATF3 mRNA] (PMID 32623605)
- [Hydralazine co-treated with the compound] results in increased expression of ATG10 mRNA (PMID 17183730)
- [NOG protein co-treated with the compound co-treated with dorsomorphin co-treated with 4-(5-benzo(1,3)dioxol-5-yl-4-pyridin-2-yl-1H-imidazol-2-yl)benzamide] results in increased expression of ATG3 mRNA (PMID 27188386)
- [NOG protein co-treated with the compound co-treated with dorsomorphin co-treated with 4-(5-benzo(1,3)dioxol-5-yl-4-pyridin-2-yl-1H-imidazol-2-yl)benzamide] results in increased expression of ATG4A mRNA (PMID 27188386)
- [NOG protein co-treated with the compound co-treated with dorsomorphin co-treated with 4-(5-benzo(1,3)dioxol-5-yl-4-pyridin-2-yl-1H-imidazol-2-yl)benzamide] results in decreased expression of ATL3 mRNA (PMID 27188386)
- [NOG protein co-treated with the compound co-treated with dorsomorphin co-treated with 4-(5-benzo(1,3)dioxol-5-yl-4-pyridin-2-yl-1H-imidazol-2-yl)benzamide] results in decreased expression of ATOH7 mRNA (PMID 27188386)
- [NOG protein co-treated with the compound co-treated with dorsomorphin co-treated with 4-(5-benzo(1,3)dioxol-5-yl-4-pyridin-2-yl-1H-imidazol-2-yl)benzamide] results in decreased expression of ATOSB mRNA (PMID 27188386)
- [NOG protein co-treated with the compound co-treated with dorsomorphin co-treated with 4-(5-benzo(1,3)dioxol-5-yl-4-pyridin-2-yl-1H-imidazol-2-yl)benzamide] results in increased expression of ATP10B mRNA (PMID 27188386)
- [NOG protein co-treated with the compound co-treated with dorsomorphin co-treated with 4-(5-benzo(1,3)dioxol-5-yl-4-pyridin-2-yl-1H-imidazol-2-yl)benzamide] results in increased expression of ATP10D mRNA (PMID 27188386)
- [NOG protein co-treated with the compound co-treated with dorsomorphin co-treated with 4-(5-benzo(1,3)dioxol-5-yl-4-pyridin-2-yl-1H-imidazol-2-yl)benzamide] results in increased expression of ATP11B mRNA (PMID 27188386)
- [Hydralazine co-treated with the compound] results in increased expression of ATP13A4 mRNA (PMID 17183730)
- [NOG protein co-treated with the compound co-treated with dorsomorphin co-treated with 4-(5-benzo(1,3)dioxol-5-yl-4-pyridin-2-yl-1H-imidazol-2-yl)benzamide] results in increased expression of ATP1B3 mRNA (PMID 27188386)
- [NOG protein co-treated with the compound co-treated with dorsomorphin co-treated with 4-(5-benzo(1,3)dioxol-5-yl-4-pyridin-2-yl-1H-imidazol-2-yl)benzamide] results in increased expression of ATP23 mRNA (PMID 27188386)
- [NOG protein co-treated with the compound co-treated with dorsomorphin co-treated with 4-(5-benzo(1,3)dioxol-5-yl-4-pyridin-2-yl-1H-imidazol-2-yl)benzamide] results in increased expression of ATP2B4 mRNA (PMID 27188386)
- [NOG protein co-treated with the compound co-treated with dorsomorphin co-treated with 4-(5-benzo(1,3)dioxol-5-yl-4-pyridin-2-yl-1H-imidazol-2-yl)benzamide] results in increased expression of ATP2C2 mRNA (PMID 27188386)
- [Hydralazine co-treated with the compound] results in increased expression of ATP5F1E mRNA (PMID 17183730)
- [NOG protein co-treated with the compound co-treated with dorsomorphin co-treated with 4-(5-benzo(1,3)dioxol-5-yl-4-pyridin-2-yl-1H-imidazol-2-yl)benzamide] results in increased expression of ATP5MC1 mRNA (PMID 27188386)
- [Hydralazine co-treated with the compound] results in increased expression of ATP5MC3 mRNA (PMID 17183730)
- [NOG protein co-treated with the compound co-treated with dorsomorphin co-treated with 4-(5-benzo(1,3)dioxol-5-yl-4-pyridin-2-yl-1H-imidazol-2-yl)benzamide] results in increased expression of ATP5MC3 mRNA (PMID 27188386)
- [Hydralazine co-treated with the compound] results in increased expression of ATP5ME mRNA (PMID 17183730)
- [Hydralazine co-treated with the compound] results in increased expression of ATP5PF mRNA (PMID 17183730)
- [Hydralazine co-treated with the compound] results in increased expression of ATP6AP1 mRNA (PMID 17183730)
- [NOG protein co-treated with the compound co-treated with dorsomorphin co-treated with 4-(5-benzo(1,3)dioxol-5-yl-4-pyridin-2-yl-1H-imidazol-2-yl)benzamide] results in decreased expression of ATP6AP1L mRNA (PMID 27188386)
- [NOG protein co-treated with the compound co-treated with dorsomorphin co-treated with 4-(5-benzo(1,3)dioxol-5-yl-4-pyridin-2-yl-1H-imidazol-2-yl)benzamide] results in decreased expression of ATP6V0A2 mRNA (PMID 27188386)
- [NOG protein co-treated with the compound co-treated with dorsomorphin co-treated with 4-(5-benzo(1,3)dioxol-5-yl-4-pyridin-2-yl-1H-imidazol-2-yl)benzamide] results in increased expression of ATP6V0A4 mRNA (PMID 27188386)
- [NOG protein co-treated with the compound co-treated with dorsomorphin co-treated with 4-(5-benzo(1,3)dioxol-5-yl-4-pyridin-2-yl-1H-imidazol-2-yl)benzamide] results in increased expression of ATP6V0D1 mRNA (PMID 27188386)
- [NOG protein co-treated with the compound co-treated with dorsomorphin co-treated with 4-(5-benzo(1,3)dioxol-5-yl-4-pyridin-2-yl-1H-imidazol-2-yl)benzamide] results in increased expression of ATP6V0D2 mRNA (PMID 27188386)
- [NOG protein co-treated with the compound co-treated with dorsomorphin co-treated with 4-(5-benzo(1,3)dioxol-5-yl-4-pyridin-2-yl-1H-imidazol-2-yl)benzamide] results in increased expression of ATP6V0E2 mRNA (PMID 27188386)
- [Hydralazine co-treated with the compound] results in increased expression of ATP6V1B1 mRNA (PMID 17183730)
- [Hydralazine co-treated with the compound] results in increased expression of ATP6V1C1 mRNA (PMID 17183730)
- [NOG protein co-treated with the compound co-treated with dorsomorphin co-treated with 4-(5-benzo(1,3)dioxol-5-yl-4-pyridin-2-yl-1H-imidazol-2-yl)benzamide] results in increased expression of ATP6V1C1 mRNA (PMID 27188386)
- [NOG protein co-treated with the compound co-treated with dorsomorphin co-treated with 4-(5-benzo(1,3)dioxol-5-yl-4-pyridin-2-yl-1H-imidazol-2-yl)benzamide] results in increased expression of ATP6V1C2 mRNA (PMID 27188386)
- ATP8 affects the susceptibility to the compound (PMID 17101920)
- [NOG protein co-treated with the compound co-treated with dorsomorphin co-treated with 4-(5-benzo(1,3)dioxol-5-yl-4-pyridin-2-yl-1H-imidazol-2-yl)benzamide] results in increased expression of ATP8B1 mRNA (PMID 27188386)
- [NOG protein co-treated with the compound co-treated with dorsomorphin co-treated with 4-(5-benzo(1,3)dioxol-5-yl-4-pyridin-2-yl-1H-imidazol-2-yl)benzamide] results in increased expression of ATP8B3 mRNA (PMID 27188386)
- [NOG protein co-treated with the compound co-treated with dorsomorphin co-treated with 4-(5-benzo(1,3)dioxol-5-yl-4-pyridin-2-yl-1H-imidazol-2-yl)benzamide] results in decreased expression of ATP9A mRNA (PMID 27188386)
- [NOG protein co-treated with the compound co-treated with dorsomorphin co-treated with 4-(5-benzo(1,3)dioxol-5-yl-4-pyridin-2-yl-1H-imidazol-2-yl)benzamide] results in increased expression of ATRNL1 mRNA (PMID 27188386)
- [NOG protein co-treated with the compound co-treated with dorsomorphin co-treated with 4-(5-benzo(1,3)dioxol-5-yl-4-pyridin-2-yl-1H-imidazol-2-yl)benzamide] results in increased expression of ATXN1 mRNA (PMID 27188386)
- [Hydralazine co-treated with the compound] results in increased expression of ATXN2 mRNA (PMID 17183730)
- [NOG protein co-treated with the compound co-treated with dorsomorphin co-treated with 4-(5-benzo(1,3)dioxol-5-yl-4-pyridin-2-yl-1H-imidazol-2-yl)benzamide] results in decreased expression of ATXN3 mRNA (PMID 27188386)
- [NOG protein co-treated with the compound co-treated with dorsomorphin co-treated with 4-(5-benzo(1,3)dioxol-5-yl-4-pyridin-2-yl-1H-imidazol-2-yl)benzamide] results in decreased expression of ATXN7 mRNA (PMID 27188386)
- [Hydralazine co-treated with the compound] results in increased expression of ATXN7L1 mRNA (PMID 17183730)
- [Hydralazine co-treated with the compound] results in increased expression of AURKAIP1 mRNA (PMID 17183730)
- [NOG protein co-treated with the compound co-treated with dorsomorphin co-treated with 4-(5-benzo(1,3)dioxol-5-yl-4-pyridin-2-yl-1H-imidazol-2-yl)benzamide] results in decreased expression of AXL mRNA (PMID 27188386)
- [NOG protein co-treated with the compound co-treated with dorsomorphin co-treated with 4-(5-benzo(1,3)dioxol-5-yl-4-pyridin-2-yl-1H-imidazol-2-yl)benzamide] results in increased expression of B2M mRNA (PMID 27188386)
- [NOG protein co-treated with the compound co-treated with dorsomorphin co-treated with 4-(5-benzo(1,3)dioxol-5-yl-4-pyridin-2-yl-1H-imidazol-2-yl)benzamide] results in increased expression of B3GAT2 mRNA (PMID 27188386)
- [NOG protein co-treated with the compound co-treated with dorsomorphin co-treated with 4-(5-benzo(1,3)dioxol-5-yl-4-pyridin-2-yl-1H-imidazol-2-yl)benzamide] results in increased expression of B3GNT7 mRNA (PMID 27188386)
- [NOG protein co-treated with the compound co-treated with dorsomorphin co-treated with 4-(5-benzo(1,3)dioxol-5-yl-4-pyridin-2-yl-1H-imidazol-2-yl)benzamide] results in decreased expression of B3GNT8 mRNA (PMID 27188386)
- [NOG protein co-treated with the compound co-treated with dorsomorphin co-treated with 4-(5-benzo(1,3)dioxol-5-yl-4-pyridin-2-yl-1H-imidazol-2-yl)benzamide] results in increased expression of B4GALT1 mRNA (PMID 27188386)
- [NOG protein co-treated with the compound co-treated with dorsomorphin co-treated with 4-(5-benzo(1,3)dioxol-5-yl-4-pyridin-2-yl-1H-imidazol-2-yl)benzamide] results in decreased expression of B4GALT4 mRNA (PMID 27188386)
- [Hydralazine co-treated with the compound] results in decreased expression of B9D1 mRNA (PMID 17183730)
- [NOG protein co-treated with the compound co-treated with dorsomorphin co-treated with 4-(5-benzo(1,3)dioxol-5-yl-4-pyridin-2-yl-1H-imidazol-2-yl)benzamide] results in decreased expression of BACC1 mRNA (PMID 27188386)
- [NOG protein co-treated with the compound co-treated with dorsomorphin co-treated with 4-(5-benzo(1,3)dioxol-5-yl-4-pyridin-2-yl-1H-imidazol-2-yl)benzamide] results in increased expression of BACE1 mRNA (PMID 27188386)

Compound: Valproic Acid (MeSH D014635)
